Organism: Mus musculus
Source: MouseCyc (gene list; steps from MetaCyc)

Reaction steps:
1. octanoate + ATP + H+ => (octanoyl)adenylate + diphosphate
2. a [lipoyl-carrier protein]-L-lysine + (octanoyl)adenylate => a [lipoyl-carrier protein] N6-octanoyl-L-lysine + AMP + 2 H+
3. 2 S-adenosyl-L-methionine + a [lipoyl-carrier protein] N6-octanoyl-L-lysine + an [Fe-S] cluster scaffold protein carrying a [4Fe-4S]+2 cluster + 6 H+ + 2 reduced ferredoxin [iron-sulfur] cluster => a [lipoyl-carrier protein]-N6-[(R)-dihydrolipoyl]-L-lysine + 2 5'-deoxyadenosine + 2 L-methionine + an [Fe-S] cluster scaffold protein + 2 S2- + 4 Fe2+ + 2 oxidized ferredoxin [iron-sulfur] cluster (EC 2.8.1.8)

Genes (4): Prps2, Prps1, Prps1l1, Lias

Pathway name: lipoate biosynthesis and incorporation II

Identifier: PWY0-1275
Pathway class: Lipoate Biosynthesis and Salvage
Expected taxonomic range: Fungi; Bacteria
Key reactions: octanoate-non-lipoylated apo domain ligase
